Reaction class: C1x-C2x:*-*:C1x+C2y-C1x+C2y; C2x-C1x:*-*:C2y+C5x-C2y+C5x
KEGG reaction class RC00762 (atom-type changes at the reaction centre, the different atoms and the matched atoms)

Substrate-product pairs
  3-Oxo-Delta4-steroid / 3-Oxo-Delta5-steroid
  Androstenedione / 5-Androstene-3,17-dione

Reactions
  3-Oxo-Delta5-steroid <=> 3-Oxo-Delta4-steroid (R02644)
  5-Androstene-3,17-dione <=> Androstenedione (R09955)

Pathways
  Steroid degradation (rn00984)
  Microbial metabolism in diverse environments (rn01120)

Orthologs
  steroid Delta-isomerase [EC:5.3.3.1] (K01822)
